A drug

[Properties]
Formula: C13H22N4O3S
Exact mass: 314.1413
Mol weight: 314.41

[Efficacy]
Anti-ulcerative, H2 receptor antagonist

[Targets]
HRH2

[Pathways of the targets]
Calcium signaling pathway (hsa04020)
Neuroactive ligand-receptor interaction (hsa04080)
Gastric acid secretion (hsa04971)

[Metabolism]
Transporter: SLC22A2

[Interactions]
CYP inhibition: CYP2D6, CYP3A
Transporter inhibition: SLC22A2

[Class]
Gastrointestinal agent
DG01975  Agents for peptic ulcer
DG01481  Histamine receptor H2 antagonist
Metabolizing enzyme inhibitor
DG01645  CYP2D6 inhibitor
DG02852  CYP3A/CYP3A4 inhibitor
Transporter substrate
DG02854  SLC22A2 substrate
Transporter inhibitor
DG02863  SLC22A2 inhibitor

The drug described above: Ranitidine (USAN/INN)
KEGG drug D00422

[Classification]
Anatomical Therapeutic Chemical (ATC) classification > A ALIMENTARY TRACT AND METABOLISM > A02 DRUGS FOR ACID RELATED DISORDERS > A02B DRUGS FOR PEPTIC ULCER AND GASTRO-OESOPHAGEAL REFLUX DISEASE (GORD) > A02BA H2-receptor antagonists > A02BA02 Ranitidine
Risk category of Japanese OTC drugs > First-class OTC drugs > Inorganic and organic chemicals > Ranitidine
Drug groups > Gastrointestinal agent > DG01975  Agents for peptic ulcer > DG01481  Histamine receptor H2 antagonist > DG00018  Ranitidine
Drug groups > Metabolizing enzyme inhibitor > DG01645  CYP2D6 inhibitor > DG00018  Ranitidine
Drug groups > Metabolizing enzyme inhibitor > DG02852  CYP3A/CYP3A4 inhibitor > DG00018  Ranitidine
Drug groups > Transporter substrate > DG02854  SLC22A2 substrate > DG00018  Ranitidine
Drug groups > Transporter inhibitor > DG02863  SLC22A2 inhibitor > DG00018  Ranitidine
Target-based classification of drugs > G Protein-coupled receptors > Rhodopsin family > Histamine > HRH2
Drug metabolizing enzymes and transporters [br08309.html] > Drug metabolizing enzymes
Drug metabolizing enzymes and transporters [br08309.html] > Drug transporters
Rx-to-OTC switch list in the USA [br08315.html]

[Comment]
ATC code: A02BA02
Chemical structure group: DG00018
Product (DG00018): D00673<US>

[Cross-references]
CAS: 66357-35-5
PubChem: 7847488
ChEBI: 8776
LigandBox: D00422
J-GLOBAL: J19.096I
